Huntington's disease
Signed signalling graph, receptors to effectors. Organism: Homo sapiens.
Genes (28): AP2A1, AP2A2, AP2B1, AP2M1, AP2S1, APAF1, CASP3, CASP8, CASP9, CLTA, CLTB, CLTC, CLTCL1, CYCS, DLG4, GNAQ, GRIN1, GRIN2B, GRM5, HIP1, HTT, ITPR1, PLCB1, PLCB2, PLCB3, PLCB4, REST, TGM2

- L-glutamic acid activates (+) GRIN1; GRM5
- GRM5 activates (+) GNAQ
- GNAQ activates (+) PLCB1
- PLCB1 (any of PLCB1, PLCB2, PLCB3, PLCB4) activates (+) 1D-myo-inositol 1,4,5-trisphosphate
- 1D-myo-inositol 1,4,5-trisphosphate activates (+) ITPR1
- GRIN1 (any of GRIN1, GRIN2B) activates (+) DLG4 HTT; calcium atom
- DLG4 HTT activates (+) Exocytosis / Apoptosis
- HTT activates (+) REST
- REST activates (+) Transcription regulation
- HTT activates (+) ITPR1
- ITPR1 activates (+) calcium atom
- calcium atom activates (+) TGM2
- CYCS activates (+) CASP9
- CLTA AP2M1 HIP1 (any of CLTA, CLTB, CLTC, CLTCL1, AP2M1, AP2S1, AP2A1, AP2A2, AP2B1, HIP1) activates (+) HTT
- HTT activates (+) Apoptosis
- CASP8 activates (+) CASP3
- CASP3 activates (+) Apoptosis
- HTT activates (+) HIP1
- HIP1 activates (+) Apoptosis
- APAF1 activates (+) CASP9
- CASP9 activates (+) CASP3